MNXR196065: S-adenosyl-L-methionine:xanthosine N7-methyltransferase

Reaction: S-adenosyl-L-homocysteine + 7-methylxanthosine = xanthosine + S-adenosyl-L-methionine
Mass and charge balanced.
Compounds:
- S-adenosyl-L-homocysteine (MNXM1102167; chebi:57856), C14H20N6O5S, charge 0, SMILES NC1=NC=NC2=C1N=CN2[C@@H]1O[C@H](CSCC[C@H]([NH3+])C(=O)[O-])[C@@H](O)[C@H]1O
- 7-methylxanthosine (MNXM2341; chebi:49310), C11H15N4O6, charge 1, SMILES C[N+]1=CN([C@@H]2O[C@H](CO)[C@@H](O)[C@H]2O)C2=C1C(=O)NC(=O)N2
- xanthosine (MNXM1103769; chebi:18107), C10H12N4O6, charge 0, SMILES O=C1NC(=O)C2=C(N1)N([C@@H]1O[C@H](CO)[C@@H](O)[C@H]1O)C=N2
- S-adenosyl-L-methionine (MNXM1363767; chebi:59789), C15H23N6O5S, charge 1, SMILES C[S+](CC[C@H]([NH3+])C(=O)[O-])C[C@H]1O[C@@H](N2C=NC3=C2N=CN=C3N)[C@H](O)[C@@H]1O
EC numbers: 2.1.1.158 (7-methylxanthosine synthase)

The same reaction in each source database:
- KEGG R07917 (S-adenosyl-L-methionine:xanthosine N7-methyltransferase): S-Adenosyl-L-methionine + Xanthosine <=> S-Adenosyl-L-homocysteine + 7-Methylxanthosine
- MetaCyc RXN-7596: S-adenosyl-L-methionine + xanthosine => 7-methylxanthosine + S-adenosyl-L-homocysteine
- Rhea 15025: xanthosine + S-adenosyl-L-methionine = 7-methylxanthosine + S-adenosyl-L-homocysteine
- ModelSEED rxn07707 (S-adenosyl-L-methionine:xanthosine N7-methyltransferase; 7-methylxanthosine synthase; CaXMT1; CmXRS1; CtCS1; R07917; S-adenosyl-L-methionine:xanthosine 7-N-methyltransferase; XMT; xanthosine methyltransferase; xanthosine:S-adenosyl-L-methionine methyltransferase): S-Adenosyl-L-methionine + Xanthosine = S-Adenosyl-homocysteine + 7-Methylxanthosine
